chlorofluoroacetic acid
Homo sapiens, Comparative Toxicogenomics Database, MeSH C120963

Interactions in context:
- GSTZ1 protein affects the metabolism of chlorofluoroacetic acid (PMID 12119007)
- GSTZ1 protein polymorphism affects the metabolism of chlorofluoroacetic acid (PMID 12119007)
